5-chloro-3-oxoadipate (cpd33698) in ModelSEED biochemistry

formula C6H5ClO5, charge -2, mass 192.555; SMILES O=C([O-])CC(=O)CC(Cl)C(=O)[O-]; InChIKey AGYBQSPDIOHNKV-UHFFFAOYSA-L

MetaCyc CPD-19731

Consumed in:
- NAD-P-OR-NOP + 5-chloro-3-oxoadipate <=> H+ + 2-Chloromaleylacetate + NADH-P-OR-NOP (rxn42998)
- NAD-P-OR-NOP + 5-chloro-3-oxoadipate <=> H+ + 5-chloromaleylacetate + NADH-P-OR-NOP (rxn43289)
- 5-chloro-3-oxoadipate <=> H+ + Cl- + Maleylacetate (rxn44247)